Organism: Campylobacter jejuni (strain RM1221)

Sub-pathway: D-alanine from L-alanine
Step 1 of 1: Alanine racemase, gene alr (CJE0984), UniProt Q5HUQ3, EC 5.1.1.1
  L-alanine = D-alanine [RHEA:20249]
  Cofactors: pyridoxal 5'-phosphate
  Function: Catalyzes the interconversion of L-alanine and D-alanine. May also act on other amino acids.
  Evidence for the pathway: by sequence model

Pathway: D-alanine biosynthesis (amino-acid biosynthesis) in Campylobacter jejuni (strain RM1221).
